BIT61 (SGD:S000003594)
Organism: Saccharomyces cerevisiae S288C
Type: Gene Ontology causal activity model

Annotated activities:
- BIT61 acts in regulation of cell growth [physical interaction: PMID 14736892]
- BIT61 acts in establishment or maintenance of actin cytoskeleton polarity [physical interaction: PMID 14736892]
- BIT61 has no recorded molecular function [no data found: GO_REF:0000015]
- BIT61 acts in fungal-type cell wall organization [physical interaction: PMID 14736892]
Other statements:
- BIT61 (located in cell periphery) [high throughput direct assay: PMID 26928762]
- BIT61 (located in cytoplasm) [high throughput direct assay: PMID 14562095]
- BIT61 (located in plasma membrane) [direct assay: PMID 19144819]
- BIT61 (part of TORC2 complex) [direct assay: PMID 14736892]